HIST1H1E: innate immunity interactions
Curated in InnateDB. Organism: Homo sapiens.

Cleavage reaction involving GZMA and HIST1H1E (protein cleavage; GZMA as enzyme, HIST1H1E as enzyme target). protease assay, PMID 11060286; enzymatic study, PMID 11060286
RNF2 interacts with HIST1H1E (physical association). coimmunoprecipitation, epithelial cell, prostate gland, PMID 24457600; affinity chromatography technology, PMID 24457600